Reaction: superoxide + Reduced rubredoxin = H2O2 + Oxidized rubredoxin
Not balanced or not checked.
Compounds:
- superoxide (MNXM1107906; chebi:18421), O2, charge -1, SMILES [O][O-]
- Reduced rubredoxin (MNXM739109; keggC:C00340)
- H2O2 (MNXM732620; chebi:16240), H2O2, charge 0, SMILES [H]OO[H]
- Oxidized rubredoxin (MNXM739057; keggC:C00435)

The same reaction in each source database:
- KEGG: Reduced rubredoxin + Superoxide + 2 H+ <=> Oxidized rubredoxin + Hydrogen peroxide

Names: rubredoxin:superoxide oxidoreductase; superoxide reductase
EC numbers: 1.15.1.2 (superoxide reductase)
Source identifiers: KEGG R05743
MetaNetX MNXR149302
